Pathway: riboflavin biosynthesis
Organism: Staphylococcus aureus (strain COL)

Class: Cofactor biosynthesis

Sub-pathway: 2-hydroxy-3-oxobutyl phosphate from D-ribulose 5-phosphate
Step 1 of 1: Riboflavin biosynthesis protein RibBA, gene ribBA (SACOL1818), UniProt Q5HF07, EC 4.1.99.12, 3.5.4.25
  D-ribulose 5-phosphate = (2S)-2-hydroxy-3-oxobutyl phosphate + formate + H(+) [RHEA:18457]
  GTP + 4 H2O = 2,5-diamino-6-hydroxy-4-(5-phosphoribosylamino)-pyrimidine + formate + 2 phosphate + 3 H(+) [RHEA:23704]
  Cofactors: Mg(2+), Mn(2+), Zn(2+)
  Evidence for the pathway: by sequence model

Sub-pathway: 5-amino-6-(D-ribitylamino)uracil from GTP
Step 1 of 4: Riboflavin biosynthesis protein RibBA, gene ribBA (SACOL1818), UniProt Q5HF07, EC 4.1.99.12, 3.5.4.25
  D-ribulose 5-phosphate = (2S)-2-hydroxy-3-oxobutyl phosphate + formate + H(+) [RHEA:18457]
  GTP + 4 H2O = 2,5-diamino-6-hydroxy-4-(5-phosphoribosylamino)-pyrimidine + formate + 2 phosphate + 3 H(+) [RHEA:23704]
  Cofactors: Mg(2+), Mn(2+), Zn(2+)
  Evidence for the pathway: by sequence model

Sub-pathway: riboflavin from 2-hydroxy-3-oxobutyl phosphate and 5-amino-6-(D-ribitylamino)uracil
Step 1 of 2: 6,7-dimethyl-8-ribityllumazine synthase, gene ribH (SACOL1817), UniProt Q5HF08, EC 2.5.1.78
  (2S)-2-hydroxy-3-oxobutyl phosphate + 5-amino-6-(D-ribitylamino)uracil = 6,7-dimethyl-8-(1-D-ribityl)lumazine + phosphate + 2 H2O + H(+) [RHEA:26152]
  Evidence for the pathway: by sequence model
